Norepinephrine
Mus musculus, Comparative Toxicogenomics Database, MeSH D009638

Norepinephrine results in increased expression of mRNA:
- Fos, Nfil3, Per1, Per2 (PMID 12729908)
- Acta2, Col1a1, Col3a1 (PMID 34609854)
- Ccn1 (PMID 15117851)
- Crem (PMID 11171092)
- Elovl3 (PMID 17726147)
- Nppa (PMID 9788975)
- Ppargc1a (PMID 16513826)
- Serpine1 (PMID 17429342)
- Ucp1 (PMID 10465291)
- Vegfa (PMID 10788502)

Norepinephrine results in increased phosphorylation of protein:
- Mapk1, Mapk3 (PMID 10788502)
- Stat3 (PMID 34609854)

Norepinephrine binds to protein:
- Adra2a, Adra2c (PMID 10336518)

Norepinephrine results in decreased secretion of protein:
- Il6 (PMID 16835395)

Norepinephrine results in decreased expression of:
- Thy1 (PMID 7558147)

Interactions in context:
- Carnosine inhibits the reaction [Norepinephrine results in increased expression of ACTA2 mRNA] (PMID 34609854)
- [Clorgyline co-treated with Selegiline] inhibits the reaction [Norepinephrine results in increased expression of ACTA2 mRNA] (PMID 34609854)
- FPS-ZM1 inhibits the reaction [Norepinephrine results in increased expression of ACTA2 mRNA] (PMID 34609854)
- [ADA protein co-treated with Norepinephrine] results in increased secretion of Glycerol (PMID 17428236)
- ADRA1D affects the susceptibility to Norepinephrine (PMID 11901185)
- ADRA2A protein affects the abundance of Norepinephrine (PMID 20083574)
- [ADRA2A protein mutant form co-treated with ADRA2C protein mutant form] results in increased abundance of Norepinephrine (PMID 20083574)
- [CGP 20712A binds to and results in decreased activity of ADRB1 protein] which results in decreased activity of Norepinephrine (PMID 12010770)
- AGTR2 protein affects the susceptibility to Norepinephrine (PMID 11714657)
- ANXA1 affects the reaction [Norepinephrine results in decreased secretion of IL6 protein] (PMID 16835395)
- ATP2A2 protein affects the abundance of Norepinephrine (PMID 19328205)
- BDKRB2 affects the susceptibility to Norepinephrine (PMID 12105144)
- Norepinephrine inhibits the reaction [Lipopolysaccharides results in increased expression of CCL3 mRNA] (PMID 9863660)
- Norepinephrine inhibits the reaction [Lipopolysaccharides results in increased secretion of CCL3 protein] (PMID 9863660)
- Norepinephrine inhibits the reaction [Thioglycolates results in increased secretion of CCL3 protein] (PMID 9863660)
- Propranolol inhibits the reaction [Norepinephrine inhibits the reaction [Lipopolysaccharides results in increased secretion of CCL3 protein]] (PMID 9863660)
- [Clorgyline co-treated with Selegiline] inhibits the reaction [Norepinephrine results in increased expression of COL1A1 mRNA] (PMID 34609854)
- FPS-ZM1 inhibits the reaction [Norepinephrine results in increased expression of COL1A1 mRNA] (PMID 34609854)
- Carnosine inhibits the reaction [Norepinephrine results in increased expression of COL3A1 mRNA] (PMID 34609854)
- [Clorgyline co-treated with Selegiline] inhibits the reaction [Norepinephrine results in increased expression of COL3A1 mRNA] (PMID 34609854)
- FPS-ZM1 inhibits the reaction [Norepinephrine results in increased expression of COL3A1 mRNA] (PMID 34609854)
- DBH gene polymorphism affects the abundance of Norepinephrine (PMID 16163519)
- DBH mutant form results in decreased abundance of Norepinephrine (PMID 18329701)
- DBH protein results in increased abundance of Norepinephrine (PMID 15148402)
- EFHD2 gene mutant form results in increased secretion of Norepinephrine (PMID 28397836)
- Dactinomycin inhibits the reaction [Norepinephrine results in increased expression of ELOVL3 mRNA] (PMID 17726147)
- [Dexamethasone co-treated with Norepinephrine] results in increased expression of ELOVL3 mRNA (PMID 17726147)
- Norepinephrine results in increased expression of and results in decreased degradation of ELOVL3 mRNA (PMID 17726147)
- Rosiglitazone promotes the reaction [[Dexamethasone co-treated with Norepinephrine] results in increased expression of ELOVL3 mRNA] (PMID 17726147)
- EPO protein results in decreased susceptibility to Norepinephrine (PMID 14732207)
- HDC protein affects the abundance of Norepinephrine (PMID 12421355)
- MAOA mutant form results in increased abundance of Norepinephrine (PMID 11834493)
- MAOB mutant form results in increased abundance of Norepinephrine (PMID 11834493)
- 2-(2-amino-3-methoxyphenyl)-4H-1-benzopyran-4-one inhibits the reaction [Norepinephrine results in increased phosphorylation of MAPK1 protein] (PMID 10788502)
- AG 1879 inhibits the reaction [Norepinephrine results in increased phosphorylation of MAPK1 protein] (PMID 10788502)
- MAPK10 protein affects the reaction [MAPK9 protein affects the susceptibility to Norepinephrine] (PMID 16949803)
- 2-(2-amino-3-methoxyphenyl)-4H-1-benzopyran-4-one inhibits the reaction [Norepinephrine results in increased phosphorylation of MAPK3 protein] (PMID 10788502)
- MAPK9 protein affects the susceptibility to Norepinephrine (PMID 16949803)
- Atenolol inhibits the reaction [Norepinephrine inhibits the reaction [Lipopolysaccharides results in increased expression of NOS2 protein]] (PMID 19439816)
- Atenolol inhibits the reaction [Norepinephrine inhibits the reaction [[Lipopolysaccharides results in increased expression of NOS2 protein] which results in increased abundance of Nitrites]] (PMID 19439816)
- [GW 274150 results in decreased activity of NOS2 protein] which results in increased susceptibility to Norepinephrine (PMID 16424707)
- Norepinephrine inhibits the reaction [Lipopolysaccharides results in increased expression of NOS2 protein] (PMID 19439816)
- Norepinephrine inhibits the reaction [[Lipopolysaccharides results in increased expression of NOS2 protein] which results in increased abundance of Nitrites] (PMID 19439816)
- NOS2 protein affects the susceptibility to Norepinephrine (PMID 16424707)
- Prazosin inhibits the reaction [Norepinephrine inhibits the reaction [Lipopolysaccharides results in increased expression of NOS2 protein]] (PMID 19439816)
- Prazosin inhibits the reaction [Norepinephrine inhibits the reaction [[Lipopolysaccharides results in increased expression of NOS2 protein] which results in increased abundance of Nitrites]] (PMID 19439816)
- N-(2-(4-bromocinnamylamino)ethyl)-5-isoquinolinesulfonamide inhibits the reaction [Norepinephrine results in increased expression of PPARGC1A mRNA] (PMID 16513826)
- [Propranolol co-treated with Prazosin] inhibits the reaction [Norepinephrine results in increased expression of PPARGC1A mRNA] (PMID 16513826)
- Bupivacaine inhibits the reaction [[Desipramine results in decreased activity of SLC6A2 protein] which results in decreased abundance of Norepinephrine] (PMID 16725121)
- [Desipramine results in decreased activity of SLC6A2 protein] which results in decreased abundance of Norepinephrine (PMID 16725121)
- Lidocaine inhibits the reaction [[Desipramine results in decreased activity of SLC6A2 protein] which results in decreased abundance of Norepinephrine] (PMID 16725121)
- tricaine inhibits the reaction [[Desipramine results in decreased activity of SLC6A2 protein] which results in decreased abundance of Norepinephrine] (PMID 16725121)
- Carnosine inhibits the reaction [Norepinephrine results in increased phosphorylation of STAT3 protein] (PMID 34609854)
- [Clorgyline co-treated with Selegiline] inhibits the reaction [Norepinephrine results in increased phosphorylation of STAT3 protein] (PMID 34609854)
- TH protein results in increased chemical synthesis of Norepinephrine (PMID 9822156)
- Propranolol inhibits the reaction [Norepinephrine results in decreased expression of THY1] (PMID 7558147)
- AG 1879 promotes the reaction [Norepinephrine results in increased expression of UCP1 mRNA] (PMID 10788502)
- [Rosiglitazone results in increased susceptibility to Norepinephrine] which results in increased expression of UCP1 mRNA (PMID 29910772)
- [Rosiglitazone results in increased susceptibility to Norepinephrine] which results in increased expression of UCP1 protein (PMID 29910772)
- AG 1879 inhibits the reaction [Norepinephrine results in increased expression of VEGFA mRNA] (PMID 10788502)
- [Cobalt co-treated with Norepinephrine] results in increased expression of VEGFA mRNA (PMID 10788502)
- Cyclic AMP affects the reaction [Norepinephrine results in increased expression of VEGFA mRNA] (PMID 10788502)
- [Cycloheximide co-treated with Norepinephrine] results in increased expression of VEGFA mRNA (PMID 10788502)
- N-(2-(4-bromocinnamylamino)ethyl)-5-isoquinolinesulfonamide inhibits the reaction [Norepinephrine results in increased expression of VEGFA] (PMID 10788502)
- N-(2-(4-bromocinnamylamino)ethyl)-5-isoquinolinesulfonamide inhibits the reaction [Norepinephrine results in increased expression of VEGFA mRNA] (PMID 10788502)
- [Norepinephrine co-treated with Tetradecanoylphorbol Acetate] results in increased expression of VEGFA mRNA (PMID 10788502)
- Propranolol inhibits the reaction [Norepinephrine results in increased expression of VEGFA mRNA] (PMID 10788502)

Effects on cell and tissue processes:
- [A357300 inhibits the reaction [Norepinephrine results in decreased cellular response to norepinephrine stimulus]] inhibits the reaction [Norepinephrine results in increased aerobic respiration], in Adipocytes, Brown, Cells, Cultured (PMID 31048375)
- A357300 promotes the reaction [Norepinephrine results in increased aerobic respiration], in Adipocytes, Brown, Cells, Cultured (PMID 31048375)
- CKD732 promotes the reaction [Norepinephrine results in increased aerobic respiration], in Adipocytes, Brown, Cells, Cultured (PMID 31048375)
- [Norepinephrine results in decreased cellular response to norepinephrine stimulus] inhibits the reaction [Norepinephrine results in increased aerobic respiration], in Adipocytes, Brown, Cells, Cultured (PMID 31048375)
- Norepinephrine results in increased aerobic respiration, in Adipocytes, Brown, Cells, Cultured (PMID 31048375)
- Norepinephrine results in increased apoptotic cell clearance, in Peritoneum, Macrophages, Cells, Cultured (PMID 14674709)
- Phentolamine inhibits the reaction [Norepinephrine results in increased apoptotic cell clearance], in Peritoneum, Macrophages, Cells, Cultured (PMID 14674709)
- Propranolol inhibits the reaction [Norepinephrine results in increased apoptotic cell clearance], in Peritoneum, Macrophages, Cells, Cultured (PMID 14674709)
- Norepinephrine results in increased apoptotic process, in Lymphocytes (PMID 8707341)
- [GW 274150 results in decreased activity of NOS2 protein] affects the reaction [Norepinephrine results in increased cardiac muscle contraction], in Heart (PMID 16424707)
- Norepinephrine results in increased cardiac muscle contraction, in Heart (PMID 16424707)
- NOS2 protein affects the reaction [Norepinephrine results in increased cardiac muscle contraction], in Heart (PMID 16424707)
- Norepinephrine inhibits the reaction [Cerulenin results in decreased carnitine O-palmitoyltransferase activity], in Hepatocytes, Cells, Cultured (PMID 15044358)
- Norepinephrine results in increased carnitine O-palmitoyltransferase activity, in Hepatocytes, Cells, Cultured (PMID 15044358)
- Norepinephrine results in increased cell chemotaxis, in Peritoneum, Macrophages, Cells, Cultured (PMID 14674709)
- Phentolamine inhibits the reaction [Norepinephrine results in increased cell chemotaxis], in Peritoneum, Macrophages, Cells, Cultured (PMID 14674709)
- Propranolol inhibits the reaction [Norepinephrine results in increased cell chemotaxis], in Peritoneum, Macrophages, Cells, Cultured (PMID 14674709)
- Norepinephrine inhibits the reaction [methylmercuric chloride results in increased cell death], in Cerebral Cortex, Neurons, Cells, Cultured (PMID 30075218)
- Norepinephrine results in increased cell differentiation, in Adipocytes, Brown, Tumor Cells, Cultured (PMID 11171092)
- Norepinephrine results in decreased cell population proliferation, in T-Lymphocytes, Cell Line, Tumor (PMID 7558147)
- Norepinephrine results in decreased cell population proliferation, in Lymphocytes (PMID 8707341)
- Norepinephrine results in increased cell population proliferation, in Adipocytes, Brown, Tumor Cells, Cultured (PMID 11171092)
- A357300 inhibits the reaction [Norepinephrine results in decreased cellular response to norepinephrine stimulus], in Adipocytes, Brown, Cells, Cultured (PMID 31048375)
- [A357300 inhibits the reaction [Norepinephrine results in decreased cellular response to norepinephrine stimulus]] inhibits the reaction [Norepinephrine results in increased expression of UCP1 mRNA], in Adipocytes, Brown, Cells, Cultured (PMID 31048375)
- CKD732 inhibits the reaction [Norepinephrine results in decreased cellular response to norepinephrine stimulus], in Adipocytes, Brown, Cells, Cultured (PMID 31048375)
- [CKD732 inhibits the reaction [Norepinephrine results in decreased cellular response to norepinephrine stimulus]] inhibits the reaction [Norepinephrine results in increased expression of UCP1 mRNA], in Adipocytes, Brown, Cells, Cultured (PMID 31048375)
- Norepinephrine results in decreased cellular response to norepinephrine stimulus, in Adipocytes, Brown, Cells, Cultured (PMID 31048375)
- [Norepinephrine results in decreased cellular response to norepinephrine stimulus] inhibits the reaction [Norepinephrine results in increased expression of UCP1 mRNA], in Adipocytes, Brown, Cells, Cultured (PMID 31048375)
- Carnosine inhibits the reaction [Norepinephrine results in increased fibroblast proliferation], in Heart, Fibroblasts, Cells, Cultured (PMID 34609854)
- [Clorgyline co-treated with Selegiline] inhibits the reaction [Norepinephrine results in increased fibroblast proliferation], in Heart, Fibroblasts, Cells, Cultured (PMID 34609854)
- Norepinephrine results in increased fibroblast proliferation, in Heart, Fibroblasts, Cells, Cultured (PMID 34609854)
- Metoprolol inhibits the reaction [Norepinephrine results in increased gamma-aminobutyric acid import], in Frontal Lobe (PMID 30170018)
- Norepinephrine results in increased gamma-aminobutyric acid import, in Frontal Lobe (PMID 30170018)
- Norepinephrine results in increased glycerol transmembrane transport, in Adipose Tissue, Brown, Cells, Cultured (PMID 27247380)
- 2-Chloroadenosine inhibits the reaction [Norepinephrine results in increased lipid catabolic process], in Adipocytes (PMID 17428236)
- [ADA protein co-treated with Norepinephrine] results in increased lipid catabolic process, in Adipocytes (PMID 17428236)
- ADORA1 protein affects the reaction [2-Chloroadenosine inhibits the reaction [Norepinephrine results in increased lipid catabolic process]], in Adipocytes (PMID 17428236)
- ADORA1 protein affects the reaction [[ADA protein co-treated with Norepinephrine] results in increased lipid catabolic process], in Adipocytes (PMID 17428236)
- Caffeine promotes the reaction [Norepinephrine results in increased lipid catabolic process], in Adipocytes (PMID 10094584)
- Norepinephrine results in increased lipid catabolic process, in Adipocytes (PMID 10094584, 17428236)
- Norepinephrine results in increased lipid catabolic process, in Adipocytes, Brown, Cell Line (PMID 2877896)
- Norepinephrine results in increased lipid catabolic process, in Adipocytes, White, Cell Line (PMID 2877896)
- Norepinephrine results in increased lipid catabolic process, in Testis, Adipose Tissue, White (PMID 28292967)
- Norepinephrine inhibits the reaction [Amino Acids, Peptides, and Proteins results in increased lymphocyte activation], in Spleen (PMID 7558147)
- Norepinephrine inhibits the reaction [Amino Acids, Peptides, and Proteins results in increased lymphocyte activation], in Thymus Gland (PMID 7558147)
- [Deferoxamine results in decreased neurotransmitter secretion] which results in decreased abundance of Norepinephrine, in Cerebral Cortex (PMID 39643152)
- [Arsenic Trioxide results in decreased norepinephrine biosynthetic process] which results in decreased abundance of Norepinephrine, in Cerebrum (PMID 23392890)
- [Arsenic Trioxide results in decreased norepinephrine biosynthetic process] which results in decreased abundance of Norepinephrine, in Cerebellum (PMID 23392890)
- Taurine inhibits the reaction [[Arsenic Trioxide results in decreased norepinephrine biosynthetic process] which results in decreased abundance of Norepinephrine], in Cerebrum (PMID 23392890)
- Taurine inhibits the reaction [[Arsenic Trioxide results in decreased norepinephrine biosynthetic process] which results in decreased abundance of Norepinephrine], in Cerebellum (PMID 23392890)
- [[Air Pollutants results in increased abundance of Particulate Matter] which affects norepinephrine metabolic process] which results in increased abundance of Norepinephrine, in Urine (PMID 33241196)
- alpha-methyltyrosine methyl ester affects the reaction [[DUSP8 protein affects norepinephrine metabolic process] which affects the abundance of Norepinephrine], in Liver (PMID 32780722)
- alpha-methyltyrosine methyl ester affects the reaction [[[DUSP8 protein affects the susceptibility to Dietary Fats] which affects norepinephrine metabolic process] which affects the abundance of Norepinephrine], in Liver (PMID 32780722)
- alpha-methyltyrosine methyl ester affects the reaction [[[DUSP8 protein affects the susceptibility to Dietary Fats] which affects norepinephrine metabolic process] which affects the abundance of Norepinephrine], in Muscles (PMID 32780722)
- alpha-methyltyrosine methyl ester affects the reaction [[[DUSP8 protein affects the susceptibility to Dietary Fats] which affects norepinephrine metabolic process] which affects the abundance of Norepinephrine], in Pancreas (PMID 32780722)
- carbidopa, levodopa drug combination inhibits the reaction [[Rotenone affects norepinephrine metabolic process] which results in decreased abundance of Norepinephrine], in Brain (PMID 31820278)
- [Curcumin co-treated with Niacin co-treated with ZM 241385] inhibits the reaction [[Rotenone affects norepinephrine metabolic process] which results in decreased abundance of Norepinephrine], in Brain (PMID 31820278)
- Curcumin inhibits the reaction [[Rotenone affects norepinephrine metabolic process] which results in decreased abundance of Norepinephrine], in Brain (PMID 31820278)
- [[DUSP8 protein affects the susceptibility to Dietary Fats] which affects norepinephrine metabolic process] which affects the abundance of Norepinephrine, in Liver (PMID 32780722)
- [[DUSP8 protein affects the susceptibility to Dietary Fats] which affects norepinephrine metabolic process] which affects the abundance of Norepinephrine, in Muscles (PMID 32780722)
- [[DUSP8 protein affects the susceptibility to Dietary Fats] which affects norepinephrine metabolic process] which affects the abundance of Norepinephrine, in Pancreas (PMID 32780722)
- [Hydrogen Sulfide affects norepinephrine metabolic process] which results in increased abundance of Norepinephrine, in Brain Stem (PMID 36610655)
- Niacin inhibits the reaction [[Rotenone affects norepinephrine metabolic process] which results in decreased abundance of Norepinephrine], in Brain (PMID 31820278)
- [Reserpine affects norepinephrine metabolic process] which results in decreased abundance of Norepinephrine, in Cerebral Cortex (PMID 31926196)
- [Reserpine affects norepinephrine metabolic process] which results in decreased abundance of Norepinephrine, in Thalamus (PMID 31926196)
- [Rotenone affects norepinephrine metabolic process] which results in decreased abundance of Norepinephrine, in Brain (PMID 31820278)
- [Zinc Oxide results in increased norepinephrine metabolic process] which results in increased abundance of Norepinephrine, in Hippocampus (PMID 33247493)
- ZM 241385 inhibits the reaction [[Rotenone affects norepinephrine metabolic process] which results in decreased abundance of Norepinephrine], in Brain (PMID 31820278)
- A357300 promotes the reaction [Norepinephrine results in increased positive regulation of lipid catabolic process], in Adipocytes, Brown, Cells, Cultured (PMID 31048375)
- CKD732 promotes the reaction [Norepinephrine results in increased positive regulation of lipid catabolic process], in Adipocytes, Brown, Cells, Cultured (PMID 31048375)
- Norepinephrine results in increased positive regulation of lipid catabolic process, in Adipocytes, Brown, Cells, Cultured (PMID 31048375)
- Norepinephrine promotes the reaction [Rosiglitazone results in increased positive regulation of oxidative phosphorylation uncoupler activity], in Adipose Tissue, White (PMID 29910772)
- [Rosiglitazone results in increased susceptibility to Norepinephrine] which results in increased positive regulation of oxidative phosphorylation uncoupler activity, in Adipose Tissue, White (PMID 29910772)
- Norepinephrine results in increased positive regulation of smooth muscle contraction, in Vas Deferens (PMID 21319174)
- Acetylcholine inhibits the reaction [[Potassium Chloride co-treated with Norepinephrine] results in increased positive regulation of vasoconstriction], in Aorta (PMID 31158416)
- Doxorubicin inhibits the reaction [Acetylcholine inhibits the reaction [[Potassium Chloride co-treated with Norepinephrine] results in increased positive regulation of vasoconstriction]], in Aorta (PMID 31158416)
- Nitroprusside inhibits the reaction [[Potassium Chloride co-treated with Norepinephrine] results in increased positive regulation of vasoconstriction], in Aorta (PMID 31158416)
- Norepinephrine results in increased positive regulation of vasoconstriction, in Aorta (PMID 27678262)
- [Potassium Chloride co-treated with Norepinephrine] results in increased positive regulation of vasoconstriction, in Aorta (PMID 31158416)
- Carnosine inhibits the reaction [Norepinephrine results in increased protein modification process], in Heart, Fibroblasts, Cells, Cultured (PMID 34609854)
- Norepinephrine results in increased protein modification process, in Heart, Fibroblasts, Cells, Cultured (PMID 34609854)
- [Selegiline co-treated with Clorgyline] inhibits the reaction [Norepinephrine results in increased protein modification process], in Heart, Fibroblasts, Cells, Cultured (PMID 34609854)
- Carnosine inhibits the reaction [[Norepinephrine affects reactive oxygen species metabolic process] which results in increased abundance of Reactive Oxygen Species], in Heart, Fibroblasts, Cells, Cultured (PMID 34609854)
- [Clorgyline co-treated with Selegiline] inhibits the reaction [[Norepinephrine affects reactive oxygen species metabolic process] which results in increased abundance of Reactive Oxygen Species], in Heart, Fibroblasts, Cells, Cultured (PMID 34609854)
- Norepinephrine affects reactive oxygen species metabolic process, in Heart, Fibroblasts, Cells, Cultured (PMID 34609854)
- [Norepinephrine affects reactive oxygen species metabolic process] which results in increased abundance of Reactive Oxygen Species, in Heart, Fibroblasts, Cells, Cultured (PMID 34609854)
- ADRA1B protein affects the reaction [Norepinephrine results in increased regulation of blood pressure], in Blood Vessels (PMID 11940550)
- AGTR1A protein affects the reaction [Norepinephrine results in increased regulation of blood pressure], in Blood Vessels (PMID 17429342)
- Norepinephrine results in increased regulation of blood pressure, in Blood Vessels (PMID 11940550, 17429342, 8341030)
- [GW 274150 results in decreased activity of NOS2 protein] affects the reaction [Norepinephrine results in increased regulation of heart rate], in Heart (PMID 16424707)
- Norepinephrine results in increased regulation of heart rate, in Heart (PMID 16424707, 8341030)
- NOS2 protein affects the reaction [Norepinephrine results in increased regulation of heart rate], in Heart (PMID 16424707)
- ADRA1B protein affects the reaction [Norepinephrine results in increased regulation of organ growth], in Heart (PMID 11940550)
- Norepinephrine results in increased regulation of organ growth, in Heart (PMID 11940550)
- [Meloxicam results in decreased response to formaldehyde] which results in decreased abundance of Norepinephrine, in Brain (PMID 28422384)
- [Silymarin results in decreased response to formaldehyde] which results in increased abundance of Norepinephrine, in Brain (PMID 28422384)
- Isoproterenol inhibits the reaction [Lipopolysaccharides inhibits the reaction [Norepinephrine results in increased vasoconstriction]], in Aorta, Thoracic (PMID 9038718)
- Lipopolysaccharides inhibits the reaction [Norepinephrine results in increased vasoconstriction], in Aorta, Thoracic (PMID 9038718)
- methyl-beta-cyclodextrin inhibits the reaction [N-arachidonylglycine inhibits the reaction [Norepinephrine results in increased vasoconstriction]], in Aorta, Thoracic (PMID 29355732)
- N-arachidonylglycine inhibits the reaction [Norepinephrine results in increased vasoconstriction], in Aorta, Thoracic (PMID 29355732)
- Norepinephrine results in increased vasoconstriction, in Aorta, Thoracic (PMID 29355732, 9038718)
- 1,1-diethyl-2-hydroxy-2-nitrosohydrazine inhibits the reaction [Norepinephrine results in decreased vasodilation], in Kidney, Arteries (PMID 25841777)
- 1H-(1,2,4)oxadiazolo(4,3-a)quinoxalin-1-one inhibits the reaction [1,1-diethyl-2-hydroxy-2-nitrosohydrazine inhibits the reaction [Norepinephrine results in decreased vasodilation]], in Kidney, Arteries (PMID 25841777)
- 1H-(1,2,4)oxadiazolo(4,3-a)quinoxalin-1-one inhibits the reaction [Sodium Nitrite inhibits the reaction [Norepinephrine results in decreased vasodilation]], in Kidney, Arteries (PMID 25841777)
- Norepinephrine results in decreased vasodilation, in Kidney, Arteries (PMID 25841777)
- Sodium Nitrite inhibits the reaction [Norepinephrine results in decreased vasodilation], in Kidney, Arteries (PMID 25841777)
